Organism: Homo sapiens
Source: UniProt family, family

Members (3):
PIGG, PIGN, PIGO

Category: PIGG/PIGN/PIGO